E3 ubiquitin ligase: gan (gigaxonin)
Species: Danio rerio
Database: UbiBrowser, known E3 ligase substrates
Description: E3 family: Other

Substrates (1):
- shha (sonic hedgehog signaling molecule a): PMID 31503551
